# dynein light chain Tctex-type 2
KEGG ortholog K25419
Symbol: DYNLT2, TCTE3

Pathways
Motor proteins (map04814)

Functional classification
KEGG Orthology (KO) > Brite Hierarchies > Protein families: signaling and cellular processes > Cilium and associated proteins
KEGG Orthology (KO) > Brite Hierarchies > Protein families: signaling and cellular processes > Cytoskeleton proteins
Cilium and associated proteins > Motile cilia and associated proteins > Dynein arm
Cytoskeleton proteins > Eukaryotic cytoskeleton proteins > Microtubules > Tubulin-binding proteins > Dyneins

Genes in model organisms
Homo sapiens (human): DYNLT2
Mus musculus (house mouse): Dynlt2a3, Dynlt2a2, Dynlt2a1
Rattus norvegicus (rat): Dynlt2

References
Neesen J et al. Identification of the human ortholog of the t-complex-encoded protein TCTE3 and evaluation as a candidate gene for primary ciliary dyskinesia. Cytogenet Genome Res 98:38-44 (2002) doi:10.1159/000068545
